Published model iRS1597: Lipopolysaccharide biosynthesis
Organism: Arabidopsis thaliana
7 reactions and 4 genes.
The model file names no subsystems; reactions are grouped by the subsystem or pathway that their identifiers have in BiGG, VMH, KEGG or MetaCyc, so a group may be only a fragment of its pathway.

1. 2-Dehydro-3-deoxy-D-octonate-8-phosphate
   H2O + Phosphoenolpyruvate + D-Arabinose 5-phosphate -> Orthophosphate + 3-Deoxy-D-manno-octulosonate 8-phosphate  (cytoplasm)
   Genes: ATKDSA2

2. 3-Deoxy-D-manno-octulosonate-8-phosphate 8-phosphohydrolase
   H2O + 3-Deoxy-D-manno-octulosonate 8-phosphate -> Orthophosphate + 3-Deoxy-D-manno-octulosonate  (cytoplasm)

3. CTP:3-deoxy-D-manno-octulosonate cytidylyltransferase
   CTP + 3-Deoxy-D-manno-octulosonate -> Diphosphate + CMP-3-deoxy-D-manno-octulosonate  (cytoplasm)
   Genes: CKS

4. 3-deoxy-D-manno-octulosonic acid transferase
   CMP-3-deoxy-D-manno-octulosonate + 2,3,2'3'-Tetrakis(3-hydroxytetradecanoyl)-D-glucosaminyl-1,6-beta-D- -> CMP + H+ + 3-Deoxy-D-manno-octulosonyl-lipid IV(A)  (cytoplasm)
   Genes: KDTA

5. (R)-3-Hydroxytetradecanoly-[acyl-carrier-protein]:UDP-N-acetyl-glucosamine 3-O-(3-hydroxytetradecanoyl)transferase
   UDP-N-acetyl-D-glucosamine + (3R)-3-Hydroxytetradecanoyl-[acyl-carrier protein] -> Acyl-carrier protein + UDP-3-O-(3-hydroxytetradecanoyl)-N-acetylglucosamine  (cytoplasm)

6. 3-deoxy-D-manno-octulosonic acid transferase
   CMP + H+ + Di[3-deoxy-D-manno-octulosonyl]-lipid IV(A) -> CMP-3-deoxy-D-manno-octulosonate + 3-Deoxy-D-manno-octulosonyl-lipid IV(A)  (cytoplasm)
   Genes: KDTA

7. D-glycero-D-manno-hepose 1-phosphate adenyltransferase
   ATP + D-glycero-D-manno-Heptose 1-phosphate <-> Diphosphate + ADP-D-glycero-D-manno-heptose  (cytoplasm)
   Genes: AT2G31580

Genes: ATKDSA2, CKS, KDTA, AT2G31580